Reaction: (R)-2-hydroxycarboxylate:NAD+ oxidoreductase
KEGG reaction R10222

Equation
(R)-2-Hydroxyacid + NAD+ <=> 2-Oxo acid + NADH + H+

Compounds
  NAD+ (C00003, C21H28N7O14P2)
  NADH (C00004, C21H29N7O14P2)
  H+ (C00080, H)
  2-Oxo acid (C00161, C2HO3R)
  (R)-2-Hydroxyacid (C02489, C2H3O3R)

Substrate-product pairs
  NAD+ / NADH (RC00001)
  2-Oxo acid / (R)-2-Hydroxyacid (RC00501)

Enzymes
  D-2-hydroxyacid dehydrogenase (NAD+) (EC 1.1.1.345)
